MNXR130242: Metabolism (Formation/Degradation) of LeuPro

Reaction: L-leucine + L-proline = Leucyl-Proline + H2O
Mass and charge balanced.
Compounds:
- L-leucine (MNXM1106761; chebi:57427), C6H13NO2, charge 0, SMILES CC(C)C[C@H]([NH3+])C(=O)[O-]
- L-proline (MNXM114; chebi:60039), C5H9NO2, charge 0, SMILES O=C([O-])[C@@H]1CCC[NH2+]1
- Leucyl-Proline (MNXM1371896; biggM:leupro), C11H20N2O3, charge 0, SMILES CC(C)C[C@@H](N)C(=O)N1CCC[C@@H]1C(=O)O
- H2O (WATER; mnx:WATER), H2O, charge 0, SMILES [H]O[H]
EC numbers: 3.4.13.9 (Xaa-Pro dipeptidase)

The same reaction in each source database:
- BiGG LEUPROr (Metabolism (Formation/Degradation) of LeuPro): L-Leucine + L-Proline = H2O H2O + Leucyl-Proline
- SABIO-RK 11084: H2O + Leu-Pro = Leucine + Proline
- SABIO-RK 11275: H2O + Leu-Pro = L-Leucine + L-Proline
- VMH LEUPROr: Water + Leucyl-Proline => L-leucine + L-proline
